MNXR180074: TR_met210_c_x

Reaction: N-acetylputrescine (MNXM1153) [side 1] = N-acetylputrescine (MNXM1153) [side 2]
Mass and charge balanced. Transport between compartments.
Compounds:
- N-acetylputrescine (MNXM1153; chebi:58263), C6H15N2O, charge 1, SMILES CC(=O)NCCCC[NH3+]

The same reaction in each source database:
- ModelSEED rxn31941 (TR_met210_c_x): N-Acetylputrescine [inside] = N-Acetylputrescine [outside]
